Model for Alpha-arrestin-mediated regulation of hexose transporter abundance and localization
2-Deoxyglucose Impairs Saccharomyces cerevisiae Growth by Stimulating Snf1-Regulated and α-Arrestin-Mediated Trafficking of Hexose Transporters 1 and 3. Allyson F. O'Donnell, et al. Mol Cell Biol. 2015 Mar;35(6):939-955. PMC4333089, F9

Model for α-arrestin-mediated regulation of hexose transporter abundance and localization. (A) In response to 2DG, Rod1 ubiquitination increases, suggesting increased binding between Rod1 and Rsp5 through their respective PPXY motifs and WW domains. Rsp5 membrane association is mediated by the Ca2+-dependent lipid/protein binding (C2) domain. The Rod1-Rsp5 complex directs the ubiquitination and endocytosis of Hxt1/3. Hxt1/3 are subsequently trafficked to the vacuole, where they are degraded. (B) Rod1 regulation and posttranslational modifications. In response to 2DG, Snf1 is modestly activated and Rod1 phosphorylation increases (gray arrows). Under high-glucose conditions, the phosphorylation of Rod1 by Snf1 inhibits its trafficking function. In response to 2DG, Rod1 ubiquitination increases, promoting the internalization of hexose transporters, suggesting that an alternative, Snf1-counterbalancing pathway, such as the Reg1/Glc7 phosphatase, must also be activated by 2DG (black arrows). (C) Rog3 regulation and posttranslational modifications. In response to 2DG, Rog3 protein levels, and possibly Rog3 ubiquitination, are increased. In the absence of Reg1, Snf1 kinase hyperactivation promotes Rog3 degradation.

Candidate Homo sapiens genes, from OCR of the figure and alias matching: C2, NEDD4L, PTBP3
